# leucocyanidin,2-oxoglutarate:oxygen oxidoreductase
KEGG reaction R07366

Equation:
Leucocyanidin + 2-Oxoglutarate + Oxygen <=> cis-Dihydroquercetin + Succinate + CO2 + H2O

Compounds:
  H2O (C00001, H2O)
  Oxygen (C00007, O2)
  CO2 (C00011, CO2)
  2-Oxoglutarate (C00026, C5H6O5)
  Succinate (C00042, C4H6O4)
  Leucocyanidin (C05906, C15H14O7)
  cis-Dihydroquercetin (C12316, C15H12O7)

Substrate-product pairs:
  Leucocyanidin / cis-Dihydroquercetin (RC00235)

Enzymes:
  anthocyanidin synthase (EC 1.14.20.4)

Cross-references:
  RHEA: 10771
